Organism: Arabidopsis thaliana
Source: PlantGSEA

Genes (193):
GAPCP-1, ACO1, ACO3, CPT, PGK1, AT3G20160, CSY1, LPPgamma, AAO3, AT3G14530, FBA8, AT4G26390, NADP-ME3, ABA1, CSY2, TPS-CIN, AT5G56350, CAS1, AT1G54220, GA20OX2, HXK1, MVD1, AT5G08570, GGPS6, PGK,
cICDH, FPS1, LPD1, AT5G08300, c-NAD-MDH2, SDH2-3, IAR4, ISPD, NCED3, ABA2, PEN3, ACLA-3, PEN1, LUT2, KAO2, PGI1, CYP710A3, AT5G58330, NADP-ME1, CYP51G1, AT1G31910, FBA6, AT2G18620, NADP-ME2, HKL3,
SMT2, ACO2, CYP710A1, PDS3, AT4G26910, ATCS, ACLA-2, c-NAD-MDH3, PDH-E1 ALPHA, GA3, AT2G20420, BETA-OHASE 1, GAPB, CYP710A2, IDH2, CPI1, DXR, ACLB-2, LUP2, PMDH1, NAD-ME2, GAPA-2, NCED5, GGPS4, NCED2,
mtLPD2, EMB3003, FBA7, HXK3, PFK3, CSY3, FPS2, DXPS1, STE1, mMDH2, IPP1, NADP-ME4, AT3G54250, ZDS, PKP-BETA1, FBA4, AT3G49160, PFK6, ICDH, ACLB-1, DWF4, PFK4, MDH, DET2, DWF1,
MK, NCED6, mtLPD1, AT3G52990, mMDH1, IDH-V, AT3G13930, c-NAD-MDH1, HYD1, GAPCP-2, MAB1, SQE3, PMDH2, PDH-E1 BETA, AT5G63680, BETA-OHASE 2, AT3G55810, AT5G23250, AT3G25960, PDE345, IDH1, AT3G04050, ISPF, AT5G14590, XF1,
IDH-IV, GAPA, FBA2, GGPS2, GA2, AT3G55650, SDH1-2, ACLA-1, AT3G55410, LTA3, LOS2, AT3G14510, GA20OX1, CPD, AT4G16155, AT3G50520, FBA5, DWF5, IPP2, LYC, HMG2, IDH-III, HDR, iPGAM1, SDH1-1,
SMT3, GGPS3, HXK2, IDH-VI, GA20OX3, MRN1, SDH2-1, AT5G65750, AT3G32040, GA1, SQS1, AT5G55070, AT3G29430, HMG1, E1 ALPHA, CLA1, AT5G42740, CDPMEK, AT2G34590, PKp3, NCED9, SQP2, FK, ENO1, SQS2,
SMT1, HDS, GGPS1, GAPC1, iPGAM2, CYP710A4, FBA1, PFK7, SDH2-2, DXPS3, PFK1, AT1G56190, CYP88A3, GAPC2, CSY5, PFK5, HMGS, PSY

Biosynthesis of terpenoids and steroids

Set: KEGG_BIOSYNTHESIS_OF_TERPENOIDS_AND_STEROIDS
NA
Authors: Liming Lai and Xijin Ge
Collection: KEGG
